ANAPC5 (anaphase promoting complex subunit 5)
Signalling relations curated in SPIKE. Organism: Homo sapiens.

Member of: APC/C (complex)
Upstream: MYC activates (+) ANAPC5 by transcription regulation. MYC putative target genes [Zeller 2006, PMID 17093053]
Interacts with: ZBTB16 (IP) [PMID 16169070]; MED19 (Y2H) [PMID 17145710]; CDC27 (IP) [PMID 16189514]